Glycine, Serine and threonine metabolism in Pseudomonas putida KT2440
Subsystem of iJN1463, a genome-scale metabolic model of Pseudomonas putida KT2440. It holds 15 reactions and 24 genes.

reaction | equation | compartment | EC | gene rule | PMID
HSK: Homoserine kinase | ATP + L-Homoserine -> ADP + H+ + O-Phospho-L-homoserine | cytosol | 2.7.1.39 | thrB | -
THRS: Threonine synthase | H2O + O-Phospho-L-homoserine -> Phosphate + L-Threonine | cytosol | 4.2.3.1 | thrC or PP_0662 | -
THRA: Threonine aldolase | L-Threonine <-> Acetaldehyde + Glycine | cytosol | 4.1.2.5, 4.1.2.48 | ltaE | -
THRA2: L-allo-Threonine Aldolase | L-Allo-threonine <-> Acetaldehyde + Glycine | cytosol | - | ltaE | -
GLYCL: Glycine Cleavage System | Glycine + Nicotinamide adenine dinucleotide + 5,6,7,8-Tetrahydrofolate -> CO2 + 5,10-Methylenetetrahydrofolate + Nicotinamide adenine dinucleotide - reduced + Ammonium | cytosol | 1.4.4.2, 1.8.1.4, 2.1.2.10 | (gcvH-II and gcvP-II and gcvT-II and lpdG) or (gcvH-I and gcvP-I and gcvT-I and lpdG) | -
THRD_L: L-threonine deaminase | L-Threonine -> 2-Oxobutanoate + Ammonium | cytosol | 4.3.1.19 | ilvA-I or PP_4430 or ilvA-II | -
PGCD: Phosphoglycerate dehydrogenase | 3-Phospho-D-glycerate + Nicotinamide adenine dinucleotide -> 3-Phosphohydroxypyruvate + H+ + Nicotinamide adenine dinucleotide - reduced | cytosol | 1.1.1.95 | serA | -
PSERT: Phosphoserine transaminase | 3-Phosphohydroxypyruvate + L-Glutamate -> 2-Oxoglutarate + O-Phospho-L-serine | cytosol | 2.6.1.52 | serC | -
PSP_L: Phosphoserine phosphatase (L-serine) | H2O + O-Phospho-L-serine -> Phosphate + L-Serine | cytosol | 3.1.3.3 | serB | -
GHMT2r: Glycine hydroxymethyltransferase, reversible | L-Serine + 5,6,7,8-Tetrahydrofolate -> Glycine + H2O + 5,10-Methylenetetrahydrofolate | cytosol | 2.1.2.1 | glyA-II or glyA-I | -
LSERDHr: L-serine dehydrogenase | Nicotinamide adenine dinucleotide phosphate + L-Serine <-> 2-Aminomalonate semialdehyde + H+ + Nicotinamide adenine dinucleotide phosphate - reduced | cytosol | 1.1.1.276 | ydfG | -
AALDCDLsi: Aminoacetaldehyde CO2 ligase  spontaneous reaction | 2-Aminomalonate semialdehyde + H+ -> Aminoacetaldehyde + CO2 | cytosol | - | PP_s0001 | -
SERD_L: L-serine deaminase | L-Serine -> Ammonium + Pyruvate | cytosol | 4.3.1.15, 4.3.1.19, 4.3.1.17 | tdcG-III or tdcG-I or tdcG-II | -
ATHRDHr: L-allo-threonine dehydrogenase | L-Allo-threonine + Nicotinamide adenine dinucleotide phosphate <-> L-2-Amino-3-oxobutanoate + H+ + Nicotinamide adenine dinucleotide phosphate - reduced | cytosol | 1.1.1.381 | ydfG | -
AOBUTDs: L-2-amino-3-oxobutanoate decarboxylation (spontaneous) | L-2-Amino-3-oxobutanoate + H+ -> Aminoacetone + CO2 | cytosol | 1.1.1.381 | PP_s0001 | -

Genes: PP_s0001, glyA-II, glyA-I, gcvH-II, gcvP-II, gcvT-II, lpdG, gcvH-I, gcvP-I, gcvT-I, thrB, ydfG, serA, serC, serB, tdcG-III, tdcG-I, tdcG-II, ltaE, thrC, PP_0662, ilvA-I, PP_4430, ilvA-II